# CNNM1
Organism: Homo sapiens
Identifier: Q9NRU3
Protein name: Metal transporter CNNM1

Regulation collected from pathway and interaction resources:
AR (Androgen receptor) regulates transcription of CNNM1 [HTRIdb; PMID 20610535]
Binding partners, no direction known: PTP4A1 [HINT, HuRI, IntAct; PMID 27880917, 28330616, 33961781, 32296183]; PTP4A2 [HINT, HuRI, IntAct; PMID 28330616, 33961781, 32296183]

Intercellular roles and location: intracellular, plasma membrane, transmembrane